EC 7.6.2.2, xenobiotic-transporting ATPase (SABIO-RK enzyme)
Other names: ATP phosphohydrolase (xenobiotic-exporting); multidrug-resistance protein; MDR protein; P-glycoprotein; pleiotropic-drug-resistance protein; PDR protein; steroid-transporting ATPase; ATP phosphohydrolase (steroid-exporting)
Class: Translocases > Catalysing the translocation of other compounds > Linked to the hydrolysis of a nucleoside triphosphate

Reactions measured:
- ATP + H2O <-> ADP + Phosphate